hsa-miR-3689a-5p
Homo sapiens, miRTarBase

Content: experimentally tested microRNA to target interactions; genes are those of the organism named

Weak evidence from HITS-CLIP, PMID 19536157 (5):
COL19A1, CSTF2T, FSTL1, HACD4, TPCN2

Weak evidence from HITS-CLIP, PMID 23313552 (2):
CLIP1, RPF2

Weak evidence from HITS-CLIP, PMID 23824327 (2):
- ZNF587B (zinc finger protein 587B)
- SCUBE3 (signal peptide, CUB domain and EGF like domain containing 3)

Weak evidence from HITS-CLIP, PMID 24906430 (4):
- CLIC6 (CLIC family member 6)
- GIMAP1 (GTPase, IMAP family member 1)
- HPS3 (HPS3 biogenesis of lysosomal organelles complex 2 subunit 1)
- ONECUT3 (one cut homeobox 3)

Weak evidence from HITS-CLIP, PMID 27418678 (2):
- HYCC2 (hyccin PI4KA lipid kinase complex subunit 2)
- SIGMAR1 (sigma receptor chaperone 1)

Weak evidence from PAR-CLIP, PMID 20371350 (5):
ZBED3 HNRNPA3 PIGA KIAA0232 ZNF181

Weak evidence from PAR-CLIP, PMID 21572407 (6):
ZNF264 SLC39A7 LPGAT1 CSRNP3 PGM3 MED4

Weak evidence from PAR-CLIP, PMID 22012620 (5):
- EFNB2 (ephrin B2)
- HNRNPA1 (heterogeneous nuclear ribonucleoprotein A1)
- INVS (inversin)
- SLC7A7 (solute carrier family 7 member 7)
- SMOC1 (SPARC related modular calcium binding 1)

Weak evidence from PAR-CLIP, PMID 22100165 (3):
- SDC3 (syndecan 3)
- THRB (thyroid hormone receptor beta)
- TRIM5 (tripartite motif containing 5)

Weak evidence from PAR-CLIP, PMID 22291592 (1):
- FAM76A (family with sequence similarity 76 member A)

Weak evidence from PAR-CLIP, PMID 23446348 (5):
- HDGF (heparin binding growth factor)
- BCL2L13 (BCL2 like 13)
- PIK3CG (phosphatidylinositol-4,5-bisphosphate 3-kinase catalytic subunit gamma)
- SGMS2 (sphingomyelin synthase 2)
- KBTBD8 (kelch repeat and BTB domain containing 8)

Weak evidence from PAR-CLIP, PMID 23592263 (5):
LNPEP MDM4 MYCBP TNFAIP1 ZBTB39

Weak evidence from PAR-CLIP, PMID 24398324 (2):
- OVOL1 (ovo like transcriptional repressor 1)
- RAB25 (RAB25, member RAS oncogene family)

Weak evidence from PAR-CLIP, PMID 26701625 (3):
CELF1, DNAJB14, EIF2S3
